# Coagulation factor V (gene F5, UniProt P12259, HMDBP02118, locus 1q23); also called Activated protein C cofactor, Coagulation factor V heavy chain, Coagulation factor V light chain, Proaccelerin, labile factor

Organism: Homo sapiens
Location: Secreted
General function: Involved in cell adhesion
Specific function: Central regulator of hemostasis. It serves as a critical cofactor for the prothrombinase activity of factor Xa that results in the activation of prothrombin to thrombin
Domains: Cu-oxidase_3 (PF07732), F5_F8_type_C (PF00754)

## Associated metabolites
Calcium; Copper

## Pathways
Acenocoumarol Action Pathway (SMP00269); Alteplase Action Pathway (SMP00280); Aminocaproic Acid Action Pathway (SMP00286); Anistreplase Action Pathway (SMP00281); Aprotinin Action Pathway (SMP00288); Ardeparin Action Pathway (SMP00275); Argatroban Action Pathway (SMP00276); Bivalirudin Action Pathway (SMP00277); Coagulation (SMP00586); Dicoumarol Action Pathway (SMP00656); Dicumarol Action Pathway (SMP00270); Enoxaparin Action Pathway (SMP00272); Fondaparinux Action Pathway (SMP00273); Heparin Action Pathway (SMP00274); Lepirudin Action Pathway (SMP00278); Phenindione Action Pathway (SMP00655); Phenprocoumon Action Pathway (SMP00271); Reteplase Action Pathway (SMP00285); Streptokinase Action Pathway (SMP00282); Tenecteplase Action Pathway (SMP00283); Tranexamic Acid Action Pathway (SMP00287); Urokinase Action Pathway (SMP00284); Warfarin Action Pathway (SMP00268); Ximelagatran Action Pathway (SMP00279)

## Gene Ontology
Function: cation binding; transition metal ion binding; copper ion binding; oxidoreductase activity; ion binding; metal ion binding; binding; catalytic activity
Process: metabolic process; cellular process; oxidation reduction; cell adhesion

## References
PMID 14702039, PMID 16710414, PMID 19690332, PMID 18088087, PMID 16959974, PMID 16335952, PMID 15534175, PMID 10391209, PMID 16263699, PMID 19824718, PMID 3110773, PMID 1567832, PMID 2827731, PMID 11758222, PMID 3092220, PMID 8454869, PMID 6490642, PMID 8204629, PMID 2168225, PMID 7989361, PMID 10586886, PMID 7874144, PMID 8164741, PMID 8713778, PMID 9245936, PMID 9454741, PMID 9454742, PMID 9746807, PMID 10942390, PMID 11435304, PMID 11858490, PMID 12393490, PMID 14617013, PMID 14695241